Organism: Pseudomonas savastanoi pv. phaseolicola (strain 1448A / Race 6) (Pseudomonas syringae pv. phaseolicola (strain 1448A / Race 6))

Sub-pathway: CO(2) and NH(3) from urea (urease route)
Step 1 of 1: Urease subunit gamma, gene ureA (PSPPH_4475), UniProt Q48DF0, EC 3.5.1.5
  urea + 2 H2O + H(+) = hydrogencarbonate + 2 NH4(+) [RHEA:20557]
  Location: Cytoplasm
  Evidence for the pathway: by sequence model
Step 1 of 1: Urease subunit beta, gene ureB (PSPPH_4478), UniProt Q48DE7, EC 3.5.1.5
  urea + 2 H2O + H(+) = hydrogencarbonate + 2 NH4(+) [RHEA:20557]
  Location: Cytoplasm
  Evidence for the pathway: by sequence model
Step 1 of 1: Urease subunit alpha, gene ureC (PSPPH_4479), UniProt Q48DE6, EC 3.5.1.5
  urea + 2 H2O + H(+) = hydrogencarbonate + 2 NH4(+) [RHEA:20557]
  Cofactors: Ni cation
  Location: Cytoplasm
  Evidence for the pathway: by sequence model

Pathway: urea degradation (nitrogen metabolism) in Pseudomonas savastanoi pv. phaseolicola (strain 1448A / Race 6) (Pseudomonas syringae pv. phaseolicola (strain 1448A / Race 6)).
